Sstr5 (MGI:MGI:894282)
GO-CAM causal activity model. Organism: Mus musculus.

Annotated activities:
- Sstr5 acts causally upstream of or within glucose homeostasis [PMID 15919085]
- Sstr5 acts causally upstream of or within regulation of insulin secretion [PMID 15919085]
- Sstr5 has protein binding; input Zdhhc5 [PMID 21820437]
Other statements:
- Sstr5 (located in plasma membrane) [PMID 21820437]